MNXR132772: leukotriene-B4 20-monooxygenase

Reaction: NADH (MNXM10) + leukotriene B4 (MNXM1368516) + H(+) (MNXM1) + O2 (MNXM735438) = 20-hydroxy-leukotriene B4 (MNXM727151) + NAD(+) (MNXM8) + H2O (WATER)
Mass and charge balanced.
EC numbers: 1.14.14.94 (leukotriene-B4 20-monooxygenase)

The same reaction in each source database:
- SABIO-RK 6521: NADH + H+ + O2 + Leukotriene B4 = NAD+ + H2O + 20-OH-Leukotriene B4
